Phosphatidylcholine biosynthesis in Lachancea thermotolerans (strain ATCC 56472 / CBS 6340 / NRRL Y-8284) (Yeast) (Kluyveromyces thermotolerans)

Class: Phospholipid metabolism

Member: Phosphatidylethanolamine N-methyltransferase, gene CHO2 (KLTH0D03982g), UniProt C5DGB6, EC 2.1.1.17
  a 1,2-diacyl-sn-glycero-3-phosphoethanolamine + S-adenosyl-L-methionine = a 1,2-diacyl-sn-glycero-3-phospho-N-methylethanolamine + S-adenosyl-L-homocysteine + H(+) [RHEA:11164]
  Location: Endoplasmic reticulum membrane; Multi-pass membrane protein
  Function: Catalyzes the first step of the methylation pathway of phosphatidylcholine biosynthesis, the SAM-dependent methylation of phosphatidylethanolamine (PE) to phosphatidylmonomethylethanolamine (PMME).
  Evidence for the pathway: by sequence model
